Pathway figure: Molecular pathways governing hepcidin regulation in the liver
Paper: Physiological and pathophysiological mechanisms of hepcidin regulation: clinical implications for iron disorders. Yang Xu, et al. Br J Haematol. ;193(5):882-893. PMC8164969, F2
Automatic matches of the figure's words to Homo sapiens gene names (unchecked): CUL3, KEAP1, STAT3, ERFE, BMP2, BMP6, TMPRSS6, HFE, TFR2, HAMP, HJV, TERT
Automatic matches of the figure's words to Mus musculus gene names (unchecked): Cul3, Keap1, Stat3, Erfe, Bmp2, 106821731, Bmp6, Smad4, Tmprss6, Hfe, Tfr2, Hamp, Hjv, Tert

Caption: As tissue iron levels increase, iron is captured by unknown receptor(s) on the surface of liver sinusoidal endothelial cells (LSECs), leading to the stabilization and translocation of NRF2 into the nucleus to induce BMP6 expression. BMP2 expression is also increased by unknown mechanisms. BMP6 and BMP2, most likely in the form of heterodimers (BMP2/6), bind to BMP type I (ALK2 and ALK3) and type II receptors (ACTR2A and BMPR2) and the co-receptor HJV to phosphorylate SMAD1/5/8, which together with SMAD4 activates the transcription of hepcidin. As serum iron levels increase, holo-transferrin (TF-2Fe) is captured by TFR1 and TFR2 on the surface of hepatocytes. It is postulated that HFE dissociates from TFR1 and forms a complex with TFR2 and HJV, which activates hepcidin via an interaction with the BMP/SMAD signaling pathway. Neogenin (NEO) stabilizes HJV and the BMP receptor complex. In the setting of iron deficiency, TMPRSS6 cleaves HJV from the membrane surface to inhibit hepcidin production. Soluble HJV may also contribute to hepcidin suppression by sequestering BMP2/6 ligands. Under erythropoietic conditions, ERFE is secreted by red blood cell precursors and blocks BMP2/6 from binding to the BMP receptor complex, resulting in hepcidin downregulation. Under inflammatory conditions, macrophages release IL-6 and increase hepcidin transcription via the JAK-STAT3 pathway.
